RHEA:10480: 4-hydroxy-L-glutamate + 2-oxoglutarate = 4-hydroxy-2-oxoglutarate + L-glutamate

Left side:
- 4-hydroxy-L-glutamate [4-hydroxy-L-glutamate(1−)]: CHEBI:32812; formula C5H8NO5, charge -1; SMILES [NH3+][C@@H](CC(O)C(=O)[O-])C(=O)[O-]
- 2-oxoglutarate [2-oxoglutarate(2−)]: CHEBI:16810; formula C5H4O5, charge -2; SMILES O=C([O-])CCC(=O)C(=O)[O-]
Right side:
- 4-hydroxy-2-oxoglutarate [4-hydroxy-2-oxoglutarate(2−)]: CHEBI:17742; formula C5H4O6, charge -2; SMILES O=C([O-])C(=O)CC(O)C(=O)[O-]
- L-glutamate [L-glutamate(1−)]: CHEBI:29985; formula C5H8NO4, charge -1; SMILES [NH3+][C@@H](CCC(=O)[O-])C(=O)[O-]
Reaction SMILES (left to right): [NH3+][C@@H](CC(O)C(=O)[O-])C(=O)[O-].O=C([O-])CCC(=O)C(=O)[O-]>>O=C([O-])C(=O)CC(O)C(=O)[O-].[NH3+][C@@H](CCC(=O)[O-])C(=O)[O-]
Status: approved, chemically balanced.
Cross-references: MetaCyc 4-HYDROXYGLUTAMATE-AMINOTRANSFERASE-RXN; KEGG R03266
General form of 1 reaction(s):
- (4S)-4-hydroxy-L-glutamate + 2-oxoglutarate = (4R)-4-hydroxy-2-oxoglutarate + L-glutamate (RHEA:31235)

Literature: PMID:13948827, PMID:14089443
